Leucine (cpd15143) in ModelSEED biochemistry

formula C6H13NO2, charge 0, mass 131.0; SMILES CC(C)CC([NH3+])C(=O)[O-]; InChIKey ROHFNLRQFUQHCH-UHFFFAOYSA-N

KEGG C16439

Formed in:
- NAD + L-Glutamate + 2-Isopropylmalate <=> NADH + CO2 + 2-Oxoglutarate + Leucine (rxn33936, EC 1.1.1.85, 2.6.1.42)
- ADP [inside] + Leucine [outside] => ATP [inside] + Leucine [inside] (rxn34120)
- ADP [inside] + Leucine [inside] => ATP [inside] + Leucine [outside] (rxn34121)
Consumed in:
- H+ [outside] + Leucine [outside] <=> H+ [inside] + L-Leucine [inside] (rxn11119)